UPF0719 inner membrane protein YjfL (yjfL, b4184, UniProt P0AF80)

Organism: Escherichia coli K-12 MG1655
General function: plasma membrane

Gene Ontology:
Function: integral component of membrane; plasma membrane